pathway: Chloroalkane and chloroalkene degradation

ModelSEED model template for Gram-positive bacteria, version 7. Each reaction is followed by the functional roles that bring it into a model.

H2O + Dutch liquid <=> H+ + Cl- + 2-Chloroethanol (rxn03596; conditional)
H2O + Dichloromethane <=> Formaldehyde + 2 H+ + 2 Cl- (rxn00428; conditional)
H2O + trans-1,3-Dichloropropene <=> H+ + Cl- + trans-3-Chloro-2-propene-1-ol (rxn03668; conditional)
NAD + trans-3-Chloro-2-propene-1-ol <=> NADH + H+ + 3-Chloroallyl aldehyde (rxn14054; conditional)
H2O + cis-1,3-Dichloropropene <=> H+ + Cl- + cis-3-Chloro-2-propene-1-ol (rxn03669; conditional)
NAD + cis-3-Chloro-2-propene-1-ol <=> NADH + H+ + cis-3-Chloroallyl aldehyde (rxn14089; conditional)
H2O + trans-3-Chloroacrylic acid <=> H+ + Cl- + 3-Oxopropanoate (rxn06906; conditional)
H+ + 3-Oxopropanoate => CO2 + Acetaldehyde (rxn04782; conditional)
Acetaldehyde <=> H2O + Ethyne (rxn03681; conditional)
H2O + ATP + H+ + Ethyne + Reducedferredoxin => ADP + Phosphate + Ethylene + Oxidizedferredoxin (rxn06926; conditional)
NADH + O2 + H+ + Ethylene => H2O + NAD + Ethylene oxide (rxn03744; conditional)
NAD + CoA + Ethylene oxide <=> NADH + Acetyl-CoA + H+ (rxn03653; gapfilling)
H2O + cis-3-Chloroacrylic acid <=> H+ + Cl- + 3-Oxopropanoate (rxn06907; conditional)
Pyrroloquinoline-quinone + 2-Chloroethanol <=> PQQH2 + 2-Chloroethanal (rxn03597; conditional)
H2O + NAD + 2-Chloroethanal <=> NADH + 2 H+ + Chloroacetic acid (rxn03598; conditional)
H2O + Ethylene oxide <=> 1,2-Ethanediol (rxn04074; conditional)